# Alpha-seco-amyrin synthase (Seco-amyrin synthase, PEN6, UniProt Q9SYN1)

Organism: Arabidopsis thaliana

## Reactions catalysed
(S)-2,3-Epoxysqualene => α-seco-amyrin